cyclo(L-arginyl-tyrosyl) + reduced [NADPH--hemoprotein reductase] + O2 = cyclo(L-arginyl-L-dehydrotyrosyl) + oxidized [NADPH--hemoprotein reductase] + 2 H2O + H(+)
Rhea reaction RHEA:80207

Left side:
- cyclo(L-arginyl-tyrosyl) [cyclo(L-arginyl-tyrosyl)(+1)]: CHEBI:231472; formula C15H22N5O3, charge 1; SMILES NC(=[NH2+])NCCC[C@@H]1NC(=O)C(Cc2ccc(O)cc2)NC1=O
- reduced [NADPH--hemoprotein reductase]: GENERIC:11964; reactive part FMNH2 (CHEBI:57618)
- O2 [dioxygen]: CHEBI:15379; formula O2, charge 0; SMILES O=O
Right side:
- cyclo(L-arginyl-L-dehydrotyrosyl) [cyclo(L-arginyl-L-dehydrotyrosyl)(+1)]: CHEBI:230544; formula C15H20N5O3, charge 1; SMILES NC(=[NH2+])NCCC[C@@H]1NC(=O)/C(=C/c2ccc(O)cc2)NC1=O
- oxidized [NADPH--hemoprotein reductase]: GENERIC:11965; reactive part FMN (CHEBI:58210)
- H(+) [hydron]: CHEBI:15378; formula H, charge 1; SMILES [H+]
- 2 x H2O [water]: CHEBI:15377; formula H2O, charge 0; SMILES O
Reaction SMILES (left to right): NC(=[NH2+])NCCC[C@@H]1NC(=O)C(CC2=CC=C(O)C=C2)NC1=O.CC1=C(C)C=C2C(=C1)NC1=C(NC(=O)NC1=O)N2C[C@H](O)[C@H](O)[C@H](O)COP(=O)([O-])[O-].O=O>>NC(=[NH2+])NCCC[C@@H]1NC(=O)/C(=C/C2=CC=C(O)C=C2)NC1=O.CC1=C(C)C=C2C(=C1)/N=C1/C(=O)[N-]C(=O)N=C1N2C[C@H](O)[C@H](O)[C@H](O)COP(=O)([O-])[O-].[H]O[H].[H]O[H].[H+]
Status: approved, chemically balanced.

Enzymes curated in Swiss-Prot (1 proteins, 1 organisms):
- Aspergillus thermomutatus (Neosartorya pseudofischeri): ankB, Cytochrome P450 monooxygenase ankB (A0A397HSG2; physiological direction left-to-right; experimental; PMID:36702957)

Literature: PMID:36702957
